chromic oxide
Pseudopleuronectes americanus, Comparative Toxicogenomics Database, MeSH C023600

Chromic oxide results in decreased expression of mRNA:
- C3, EEF2, GSTA3, PRDX6 (PMID 15003702)

Chromic oxide affects the expression of mRNA:
- CPB1, EEF1G, G6PD (PMID 15003702)

Chromic oxide results in increased expression of mRNA:
- GSTA4 (PMID 15003702)
